MECP2: innate immunity interactions
Curated in InnateDB. Organism: Homo sapiens.

MECP2 interacts with FOXF1 (transcriptional regulation; FOXF1 dna). chromatin immunoprecipitation assay, gastric adenocarcinoma cell line, PMID 28131747
MECP2 interacts with GAD1 (physical association; GAD1 dna). chromatin immunoprecipitation assay, frontal lobe, PMID 28229923
MECP2 interacts with GAD2 (physical association; GAD2 dna). chromatin immunoprecipitation assay, frontal lobe, PMID 28229923
MECP2 interacts with MYOD1 (transcriptional regulation; MYOD1 dna). chromatin immunoprecipitation assay, gastric adenocarcinoma cell line, PMID 28131747
MECP2 interacts with RELN (physical association; RELN dna). chromatin immunoprecipitation assay, frontal lobe, PMID 28229923
PPARG interacts with MECP2 (physical association; PPARG dna). chromatin immunoprecipitation assay, epithelial cell, colorectal cancer cell line, PMID 21151932